A lipid-related gene of Macaca mulatta (LIPID MAPS Proteome Database).

KEGG pathways: Glycosaminoglycan biosynthesis - keratan sulfate; Glycosphingolipid biosynthesis - lacto and neolacto series; Glycosphingolipid biosynthesis, neolacto-series, LacCer => nLc4Cer; Metabolic pathways
GO function: transferase activity, transferring glycosyl groups (IEA)
GO process: carbohydrate metabolic process (IEA)
Domains: Beta-1,4-galactosyltransferase; Galactosyltransferase, C-terminal; Galactosyltransferase, N-terminal; Nucleotide-diphospho-sugar transferases

Together, these records describe B4GALT4, UDP-Gal:betaGlcNAc beta 1,4- galactosyltransferase, polypeptide 4 (Macaca mulatta).